EC 1.14.13.209: salicyloyl-CoA 5-hydroxylase

Reaction catalysed:
- 2-hydroxybenzoyl-CoA + NADH + O2 + H(+) = 2,5-dihydroxybenzoyl-CoA + NAD(+) + H2O
Comments:
- The enzyme, characterized from the bacterium Streptomyces sp. WA46, participates in a pathway for salicylate degradation. cf. EC 1.14.13.172.
Class: Oxidoreductases (EC 1.-.-.-) > Acting on paired donors, with incorporation or reduction of molecular oxygen. The oxygen incorporated need not be derived from O2 (EC 1.14.-.-) > With NADH or NADPH as one donor, and incorporation of one atom of oxygen (EC 1.14.13.-)
Rhea reactions: 2-hydroxybenzoyl-CoA + NADH + O2 + H(+) = 2,5-dihydroxybenzoyl-CoA + NAD(+) + H2O (RHEA:48008)

Swiss-Prot proteins (1 in 1 organisms):
- Streptomyces sp: sdgC (Q7X281)
